tnfrsf1b (ZFIN:ZDB-GENE-070410-133)
GO-CAM causal activity model. Organism: Danio rerio.

Annotated activities:
- tnfrsf1b acts causally upstream of or within positive regulation of hematopoietic progenitor cell differentiation [PMID 25540193]
- tnfrsf1b acts causally upstream of or within response to virus [PMID 27351838]
- tnfrsf1b acts causally upstream of or within vasculature development [PMID 22956347]
- tnfrsf1b acts causally upstream of or within regulation of endopeptidase activity [PMID 22956347]
- tnfrsf1b acts causally upstream of or within regulation of hematopoietic progenitor cell differentiation [PMID 25540193]